dolichyldiphosphatase
Rhea reaction RHEA:14385

Enzyme classification: EC 3.6.1.43, dolichyldiphosphatase
Equation: a di-trans,poly-cis-dolichyl diphosphate + H2O = a di-trans,poly-cis-dolichyl phosphate + phosphate + H(+)
Left side:
- a di-trans,poly-cis-dolichyl diphosphate: POLYMER:19506; formula C20H35O7P2(C5H8)n-1, charge (-3)(0)n-1; polymer of CHEBI:57497
- H2O [water]: CHEBI:15377; formula H2O, charge 0; SMILES O
Right side:
- a di-trans,poly-cis-dolichyl phosphate: POLYMER:19498; formula C20H35O4P(C5H8)n-1, charge (-2)(0)n-1; polymer of CHEBI:57683
- phosphate [hydrogenphosphate]: CHEBI:43474; formula HO4P, charge -2; SMILES O=P([O-])([O-])O
- H(+) [hydron]: CHEBI:15378; formula H, charge 1; SMILES [H+]
Status: approved, chemically balanced.
Gene Ontology function: GO:0047874 dolichyldiphosphatase activity
Cross-references: MetaCyc DOLICHYLDIPHOSPHATASE-RXN; KEGG R01004

Enzymes curated in Swiss-Prot (10 proteins, 10 organisms):
- Mus musculus (Mouse): Dolpp1, Dolichyldiphosphatase 1 (Q9JMF7; experimental; PMID:12198133)
- Saccharomyces cerevisiae (strain ATCC 204508 / S288c) (Baker's yeast): CAX4, Dolichyldiphosphatase (P53223; experimental; PMID:11504728)
- Callithrix jacchus (White-tufted-ear marmoset) (Simia Jacchus): DOLPP1, Dolichyldiphosphatase 1 (B0KWE9)
- Dictyostelium discoideum (Social amoeba): dolpp1, Dolichyldiphosphatase 1 (Q86IX2)
- Homo sapiens (Human): DOLPP1, Dolichyldiphosphatase 1 (Q86YN1; by similarity)
- Neurospora crassa (strain ATCC 24698 / 74-OR23-1A / CBS 708.71 / DSM 1257 / FGSC 987): 17E5.220, Putative dolichyldiphosphatase (Q9C2M6)
- Papio anubis (Olive baboon): DOLPP1, Dolichyldiphosphatase 1 (B0CM95)
- Plecturocebus moloch (Dusky titi monkey) (Callicebus moloch): DOLPP1, Dolichyldiphosphatase 1 (B1MTH4)
- Rhinolophus ferrumequinum (Greater horseshoe bat): DOLPP1, Dolichyldiphosphatase 1 (B2KI79)
- Schizosaccharomyces pombe (strain 972 / ATCC 24843) (Fission yeast): pdf1, Palmitoyl-protein thioesterase-dolichyl pyrophosphate phosphatase fusion 1 (O59747; by similarity)

Literature: PMID:11504728, PMID:12198133
